LCL161
Homo sapiens, Comparative Toxicogenomics Database, MeSH C574246

LCL161 results in decreased expression of protein:
- BIRC2, BIRC5 (PMID 32497533)

Interactions in context:
- LCL161 binds to and affects the activity of ABCB1 protein (PMID 32497533)
- LCL161 inhibits the reaction [ABCB1 protein results in increased export of Fluorescent Dyes] (PMID 32497533)
- LCL161 inhibits the reaction [ABCB1 protein results in increased export of mitotracker green FM] (PMID 32497533)

Effects on cell and tissue processes:
- LCL161 affects ATP metabolic process, in KB Cells (PMID 32497533)
- LCL161 affects ATP metabolic process, in Urinary Bladder, Cell Line, Tumor (PMID 32497533)
- [LCL161 affects ATP metabolic process] which results in decreased abundance of Adenosine Triphosphate, in KB Cells (PMID 32497533)
- [LCL161 affects ATP metabolic process] which results in decreased abundance of Adenosine Triphosphate, in Urinary Bladder, Cell Line, Tumor (PMID 32497533)
- LCL161 results in increased cellular response to xenobiotic stimulus, in MCF-7 Cells (PMID 32497533)
- [LCL161 results in increased cellular response to xenobiotic stimulus] which results in increased susceptibility to Tamoxifen, in MCF-7 Cells (PMID 32497533)
- [[LCL161 results in increased cellular response to xenobiotic stimulus] which results in increased susceptibility to Tamoxifen] which results in increased negative regulation of cell population proliferation, in MCF-7 Cells (PMID 32497533)
- LCL161 affects negative regulation of cell population proliferation, in KB Cells (PMID 32497533)
- LCL161 affects negative regulation of cell population proliferation, in Urinary Bladder, Cell Line, Tumor (PMID 32497533)
- [LCL161 results in increased regulation of cellular response to drug] which results in increased negative regulation of cell population proliferation, in KB Cells (PMID 32497533)
- [LCL161 results in increased regulation of cellular response to drug] which results in increased negative regulation of cell population proliferation, in Urinary Bladder, Cell Line, Tumor (PMID 32497533)
- [LCL161 binds to and affects the activity of ABCB1 protein] which results in increased negative regulation of xenobiotic detoxification by transmembrane export across the plasma membrane, in Urinary Bladder, Cell Line, Tumor (PMID 32497533)
- [LCL161 binds to and affects the activity of ABCB1 protein] which results in increased negative regulation of xenobiotic detoxification by transmembrane export across the plasma membrane, in KB Cells (PMID 32497533)
- [LCL161 binds to and affects the activity of ABCB1 protein] which results in increased positive regulation of ATP-dependent activity, in Cell-Free System (PMID 32497533)
- LCL161 affects positive regulation of reactive oxygen species biosynthetic process, in KB Cells (PMID 32497533)
- LCL161 affects positive regulation of reactive oxygen species biosynthetic process, in Urinary Bladder, Cell Line, Tumor (PMID 32497533)
- LCL161 results in increased regulation of cellular response to drug, in Urinary Bladder, Cell Line, Tumor (PMID 32497533)
- LCL161 results in increased regulation of cellular response to drug, in KB Cells (PMID 32497533)
- [LCL161 results in increased regulation of cellular response to drug] which results in increased cleavage of PARP1 protein, in KB Cells (PMID 32497533)
- [LCL161 results in increased regulation of cellular response to drug] which results in increased cleavage of PARP1 protein, in Urinary Bladder, Cell Line, Tumor (PMID 32497533)
- [LCL161 results in increased regulation of cellular response to drug] which results in increased expression of CASP3 protein modified form, in KB Cells (PMID 32497533)
- [LCL161 results in increased regulation of cellular response to drug] which results in increased expression of CASP3 protein modified form, in Urinary Bladder, Cell Line, Tumor (PMID 32497533)
